Dexamethasone
Oryctolagus cuniculus, Comparative Toxicogenomics Database, MeSH D003907

Dexamethasone results in increased expression of mRNA:
- ABCB1, CYP3A6 (PMID 16303967)

Dexamethasone results in decreased expression of mRNA:
- AR (PMID 16303967)

Dexamethasone results in decreased activity of protein:
- MPO (PMID 1336536)

Interactions in context:
- Dexamethasone inhibits the reaction [Mechlorethamine results in increased expression of PTGS2 protein] (PMID 29174984)
- Dexamethasone inhibits the reaction [Mechlorethamine results in increased expression of VEGFA protein] (PMID 29174984)

Effects on cell and tissue processes:
- Dexamethasone results in increased androgen metabolic process, in Lacrimal Apparatus (PMID 16303967)
- [Dexamethasone results in increased androgen metabolic process] which results in increased chemical synthesis of 15-hydroxytestosterone, in Lacrimal Apparatus (PMID 16303967)
- [Dexamethasone results in increased androgen metabolic process] which results in increased chemical synthesis of 16-hydroxytestosterone, in Lacrimal Apparatus (PMID 16303967)
- [Dexamethasone results in increased androgen metabolic process] which results in increased chemical synthesis of 6 beta-hydroxytestosterone, in Lacrimal Apparatus (PMID 16303967)
- [Dexamethasone results in increased androgen metabolic process] which results in increased chemical synthesis of 7-hydroxytestosterone, in Lacrimal Apparatus (PMID 16303967)
- [Dexamethasone results in increased androgen metabolic process] which results in increased chemical synthesis of Estradiol, in Lacrimal Apparatus (PMID 16303967)
- [Dexamethasone results in increased androgen metabolic process] which results in increased hydroxylation of Testosterone, in Lacrimal Apparatus (PMID 16303967)
- Dexamethasone inhibits the reaction [Mechlorethamine results in increased apoptotic process], in Cornea, Epithelial Cells (PMID 29174984)
- Dexamethasone results in decreased cell chemotaxis, in Monocytes, Cells, Cultured (PMID 8141646)
- Dexamethasone results in increased regulation of blood pressure, in Cardiovascular System (PMID 19011676)
- Dexamethasone results in decreased regulation of heart rate, in Cardiovascular System (PMID 19011676)
- Dexamethasone results in increased xenobiotic metabolic process, in Lacrimal Apparatus (PMID 16303967)
- [Dexamethasone results in increased xenobiotic metabolic process] which results in decreased alkylation of 7-benzyloxyquinoline, in Lacrimal Apparatus (PMID 16303967)
- [Dexamethasone results in increased xenobiotic metabolic process] which results in increased chemical synthesis of 7-hydroxyquinoline, in Lacrimal Apparatus (PMID 16303967)
